Relations of Homo sapiens CDC34 in PhosphoSitePlus, through Pathway Commons

CDC34 has its phosphorylation controlled by CSNK2A1 [PMID 11546811, 16123592]; RPS6KA1 [PMID 27786305].